Pathway figure: Proposed working model in which PTPN18 negatively regulates cyclin E to interfere with cell cycle progression to exert tumor suppressive effects in BC
Paper: PTPN18 functions as a tumor suppressor in breast cancer by negatively regulating cyclin E. Na Zhang, et al. Int J Oncol. 2026 Mar;68(3). PMC12823060, F9
Candidate Homo sapiens genes, from OCR of the figure and alias matching: PTPN18, FOXO1, CDKN1A, CDKN1B, CDK2, CDK1, CDK4, CDK6

Caption: Proposed working model in which PTPN18 negatively regulates cyclin E to interfere with cell cycle progression to exert tumor suppressive effects in BC. The present study found that PTPN18 could inhibit the AKT signaling pathway by downregulating the expression of PI3K p110β as well as the tyrosine phosphorylation of PI3K p85 and AKT. The inhibited AKT pathway weakens the negative regulation of downstream FOXO1, CDKN1A and CDKN1B. Increased expression of CDKN1A and CDKN1B enhances the inhibition of the cell cycle and cyclin E expression, ultimately leading to cell cycle arrest and BC suppression. PTPN18 can also enhance cell cycle arrest by downregulating cyclin E expression through the ubiquitin-proteasome pathway. PTPN18, protein tyrosine phosphatase non-receptor 18; BC, breast cancer; PI3K, phosphatidylinositol 3-kinase; AKT, protein kinase B; CDKN1A (p21Cip1), cyclin-dependent kinase inhibitor 1A; CDKN1B (p27Kip1), cyclin-dependent kinase inhibitor 1B; FOXO1, forkhead box O1
